Candidate Homo sapiens genes, from OCR of the figure and alias matching: PIK3R3, CD8B, HSP90B1, PIK3R6, CD8A, PIK3CB, TRAP1, PIK3CG, HSP90AB1, PIK3R4, PIK3CA, NFKB1, PIK3CD, PIK3R5

Caption: Dexamethasone-induced apoptosis in T cells and its disruption by TALEN. (A) Pathway of steroid-induced apoptosis in T cells through the GR. —–, indirect effects. (B) Steroid resistance induced by electroporation of GR-Ex2–specific TALEN mRNA to block GR synthesis through disruption of the GR exon 2. F, Fokl nuclease domain for DNA cleavage; NHEJR, nonhomologous end-joining recombination.
Paper: Tailoring steroid-sensitive virus-specific T cells with TALEN. Austin J. Barrett. Blood. 2015 Dec 24;126(26):2767-2768. PMC4692136
Pathway figure: Tailoring steroid-sensitive virus-specific T cells with TALEN
